EHT 1864
Rattus norvegicus, Comparative Toxicogenomics Database, MeSH C506907

Effects on cell and tissue processes:
- EHT 1864 inhibits the reaction [maduramicin results in increased negative regulation of cell growth], in Myocardium (PMID 33890316)
